Reaction: L-glutamine + ATP + Asp-tRNA(Asn) = ADP + L-glutamate + Asn-tRNA(Asn) + phosphate
Not balanced or not checked.
Compounds:
- L-glutamine (MNXM37; chebi:58359), C5H10N2O3, charge 0, SMILES NC(=O)CC[C@H]([NH3+])C(=O)[O-]
- ATP (MNXM3; chebi:30616), C10H12N5O13P3, charge -4, SMILES NC1=NC=NC2=C1N=CN2[C@@H]1O[C@H](COP(=O)([O-])OP(=O)([O-])OP(=O)([O-])[O-])[C@@H](O)[C@H]1O
- Asp-tRNA(Asn) (MNXM730169; seedM:cpd12829)
- ADP (MNXM40333; chebi:456216), C10H12N5O10P2, charge -3, SMILES NC1=NC=NC2=C1N=CN2[C@@H]1O[C@H](COP(=O)([O-])OP(=O)([O-])[O-])[C@@H](O)[C@H]1O
- L-glutamate (MNXM741173; chebi:29985), C5H8NO4, charge -1, SMILES [NH3+][C@@H](CCC(=O)[O-])C(=O)[O-]
- Asn-tRNA(Asn) (MNXM741178; seedM:cpd12313)
- phosphate (MNXM9; chebi:43474), HO4P, charge -2, SMILES [H]OP(=O)([O-])[O-]

The same reaction in each source database:
- ModelSEED: ADP + Phosphate + L-Glutamate + Asn-tRNA(Asn) = ATP + L-Glutamine + Asp-tRNA(Asn)

Names: Asp-tRNA(Asn):L-glutamine amido-ligase (ADP-forming); 6.3.5.6-RXN; asparaginyl-trna synthetase (glutamine-hydrolyzing); asparaginyl-tRNA synthase (glutamine-hydrolyzing)
EC numbers: 6.3.5.6 (asparaginyl-tRNA synthase (glutamine-hydrolyzing))
Source identifiers: ModelSEED rxn06619
MetaNetX MNXR153025
